PURPL (Homo sapiens): relations recorded in Comparative Toxicogenomics Database
Pathway Commons computed the links between genes from records about chemicals. Many just mean that two genes share a chemical or a treatment in the cited papers.

PURPL has its expression controlled by NOG [PMID 27188386].
PURPL is affected by acrylamide [PMID 32763439]; belinostat [PMID 27188386]; bisphenol A [PMID 33670352]; dorsomorphin [PMID 27188386]; doxorubicin [PMID 29803840]; entinostat [PMID 27188386]; leflunomide [PMID 28988120]; methylmercury chloride [PMID 28001369]; perfluorooctane-1-sulfonic acid [PMID 27153767]; propanal [PMID 26079696]; propofol [PMID 35238236]; trichostatin A [PMID 26272509, 27188386]; tris(2-butoxyethyl) phosphate [PMID 29024780]; valproic acid [PMID 24935251, 27188386, 28001369]; vorinostat [PMID 27188386].